Organism: Staphylococcus aureus (strain JH1)

Sub-pathway: carbamoyl phosphate from L-arginine
Step 1 of 2: Arginine deiminase, gene arcA (SaurJH1_2715), UniProt A6U519, EC 3.5.3.6
  L-arginine + H2O = L-citrulline + NH4(+) [RHEA:19597]
  Location: Cytoplasm
  Evidence for the pathway: by sequence model

Pathway: L-arginine degradation via ADI pathway (amino-acid degradation) in Staphylococcus aureus (strain JH1).
